# RET
Type: protein
Organism: Homo sapiens
Identifier: P07949
Protein name: Proto-oncogene tyrosine-protein kinase receptor Ret

Curated causal relations that act on it:
GDNF (Glial cell line-derived neurotrophic factor) up-regulates RET by binding.
  Evidence (PMID 9182803; Homo sapiens, neuron, brain): A receptor complex comprised of trnr1 (gdnfr alpha) and ret was recently identified and found to be capable of mediating both gdnf and ntn signaling

NRTN (Neurturin) up-regulates RET by binding.
  Evidence (PMID 9182803; Homo sapiens, neuron, brain): A receptor complex comprised of trnr1 (gdnfr alpha) and ret was recently identified and found to be capable of mediating both gdnf and ntn signaling

PTK2 (Focal adhesion kinase 1) up-regulates RET by phosphorylation at Tyr905 (DVYEEDSyVKRSQGR).
  Evidence (PMID 21454698; Homo sapiens): Focal adhesion kinase (fak) binds ret kinase via its ferm domain, priming a direct and reciprocal ret-fak transactivation mechanism. following gdnf stimulation, increased phosphorylation of fak at tyr-576/577 as well as phosphorylation of ret at tyr-905 was observed.

RET (Proto-oncogene tyrosine-protein kinase receptor Ret) up-regulates RET by phosphorylation at Tyr900 (FGLSRDVyEEDSYVK), Tyr1062 (TWIENKLyGMSDPNW), Tyr1096 (RYPNDSVyANWMLSP), Tyr806 (PLLLIVEyAKYGSLR), Tyr905 (DVYEEDSyVKRSQGR), Tyr1015 (MMVKRRDyLDLAAST), Tyr981 (DNCSEEMyRLMLQCW), Tyr1090 (TNTGFPRyPNDSVYA), Tyr809 (LIVEYAKyGSLRGFL).
  Evidence (PMID 14711813; Homo sapiens): Mass spectrometric analysis revealed that ret tyr(900) was autophosphorylation site. Tyr900 can partially replace the function of tyr905 as a local switch for kinase activation
  Evidence (PMID 14711813; Homo sapiens): Mass spectrometric analysis revealed that ret tyr806, tyr809, tyr900, tyr905, tyr981, tyr1062, tyr1090, and tyr1096 were autophosphorylation sitesret short and middle isoforms contain 16 tyrosine residues in their intracellular domains, and ret long isoforms have two additional tyrosines in the c-terminal tail. Among these tyrosines, tyr905, tyr1015, tyr1062, and tyr1096 are thought to be phosphorylated to become binding sites for grb7/grb10, phospholipase c_, shc/snt(frs2)/enigma, and grb2, respectively.
  Evidence (PMID 16928683; Homo sapiens): Mass spectrometric analysis revealed that ret tyr(900) was autophosphorylation site. Tyr900 can partially replace the function of tyr905 as a local switch for kinase activation
  Evidence (PMID 14711813; Homo sapiens): Mass spectrometric analysis revealed that ret tyr(806), tyr(809), tyr(900), tyr(905), tyr(981), tyr(1062), tyr(1090), and tyr(1096) were autophosphorylation sites.
  Evidence (PMID 14711813; Homo sapiens): Mass spectrometric analysis revealed that ret tyr(806), tyr(809), tyr(900), tyr(905), tyr(981), tyr(1062), tyr(1090), and tyr(1096) were autophosphorylation sites. these facts suggest that tyr806 and tyr809, located in this unique position, play a novel supplemental role for the activation loop upon phosphorylation.
  Evidence (PMID 14711813; Homo sapiens): Mass spectrometric analysis revealed that ret tyr(806), tyr(809), tyr(900), tyr(905), tyr(981), tyr(1062), tyr(1090), and tyr(1096) were autophosphorylation sites. taken together, the results suggest that phosphorylation of tyr981 is not obligatorily required for the catalytic activity but plays a supplementary role in initiating autophosphorylation of tyr905, which brings about the overall kinase activity.
  Evidence (PMID 14981541; Homo sapiens): Opn upregulation depended on the integrity of the ret/ptc kinase and tyrosines y1015 and y1062, two major ret/ptc autophosphorylation sites. ret signalling mainly depends on three key tyrosine residues: tyrosine 905, in the activation loop, whose phosphorylation stabilizes the active conformation of the catalytic domain , tyrosine 1015, a docking site for phospholipase citalic gamma and tyrosine 1062.
  Evidence (PMID 14711813; Homo sapiens): Mass spectrometric analysis revealed that ret tyr806, tyr809, tyr900, tyr905, tyr981, tyr1062, tyr1090, and tyr1096 were autophosphorylation sitesthe results suggest that phosphorylation of tyr981 is not obligatorily required for the catalytic activity but plays a supplementary role in initiating autophosphorylation of tyr905, which brings about the overall kinase activity.

TG101209 (chemical) down-regulates RET by chemical inhibition.
  Evidence (Other; Homo sapiens; Selleck)

cabozantinib (chemical) down-regulates the activity of RET by chemical inhibition.
  Evidence (PMID 21606412; Homo sapiens): XL184 (cabozantinib) is a potent inhibitor of MET, vascular endothelial growth factor receptor 2 (VEGFR2), and RET, with robust antiangiogenic, antitumor, and anti-invasive effects in preclinical models.

lapatinib (chemical) down-regulates the activity of RET by chemical inhibition.
  Evidence (PMID 21443688; Homo sapiens, HUVEC cell): YN968D1 potently suppressed the kinase activities of VEGFR-2, c-kit and c-src, and inhibited cellular phosphorylation of VEGFR-2, c-kit and PDGFRβ.

motesanib (chemical) down-regulates RET by chemical inhibition.
  Evidence (Other; Homo sapiens; Selleck)

ponatinib (chemical) down-regulates the activity of RET by chemical inhibition.
  Evidence (PMID 23526464; Homo sapiens, leukemia cell, medullary thyroid carcinoma cell): The RET tyrosine kinase encoding gene acts as a dominantly transforming oncogene in thyroid carcinoma and other malignancies. Ponatinib (AP24534) is an oral ATP-competitive tyrosine kinase inhibitor that is in advanced clinical experimentation in leukemia.Ponatinib is a potent inhibitor of RET kinase and has promising preclinical activity in models of RET-driven medullary thyroid carcinoma.

regorafenib (chemical) down-regulates the activity of RET by chemical inhibition.
  Evidence (PMID 26254357; Homo sapiens): A novel multi-kinase inhibitor, regorafenib (Figure 1), inhibits vascular endothelial growth factor receptor (VEGFR) 1, VEGFR2, and VEGFR3, that play key roles in angiogenesis, and fibroblast growth factor receptor (FGFR) 1, platelet-derived growth factor receptor-β (PDGFR-β), tyrosine kinase with immunoglobulin and epidermal growth factor homology domain 2 (TIE2) and the mutant oncogenic kinase KIT, RET, B-RAF

sorafenib tosylate (chemical) down-regulates the activity of RET by chemical inhibition.
  Evidence (PMID 16757355; in vitro): Further characterization of sorafenib revealed that this molecule was a multikinase inhibitor that targeted the vascular endothelial growth factor receptor family (VEGFR-2 and VEGFR-3) and platelet-derived growth factor receptor family (PDGFR-beta and Kit), which play key roles in tumor progression and angiogenesis. The in vitro and cellular profile of sorafenib is summarized in Table I.

vandetanib (chemical) down-regulates the activity of RET by chemical inhibition.
  Evidence (PMID 22037378; in vitro): Our data set represents the most detailed comprehensive assessment of the reactivity of known and clinical kinase inhibitors across the kinome published to date.   The data also show that for at least 15 of the 27 kinases that are the primary, intended targets for the compounds tested and that are represented in the assay panel, selective inhibitors, as assessed by both absolute selectivity across the kinome and selectivity relative to the primary target, are among the 72 tested here.

PTPRF (Receptor-type tyrosine-protein phosphatase F) down-regulates RET by dephosphorylation at Tyr1062 (TWIENKLyGMSDPNW).
  Evidence (PMID 11121408; Homo sapiens): Lar expression significantly reduced tyrosine-1062 phosphorylation in ret-men2a but not in ret-men2b

PTPRJ (Receptor-type tyrosine-protein phosphatase eta) down-regulates the activity of RET by dephosphorylation at Tyr905 (DVYEEDSyVKRSQGR), Tyr1062 (TWIENKLyGMSDPNW).
  Evidence (PMID 16778204; Homo sapiens): The receptor-type protein tyrosine phosphatase J antagonizes the biochemical and biological effects of RET-derived oncoproteins. PTPRJ expression induces dephosphorylation of the RET(C634R) and, probably via an indirect mechanism, RET/PTC1 oncoproteins on two key RET autophosphorylation sites (Tyr1062 and Tyr905). This results in a significant decrease of RET-induced Shc and extracellular signal-regulated kinase 1/2 phosphorylation levels

PTPRJ (Receptor-type tyrosine-protein phosphatase eta) down-regulates RET by dephosphorylation at Tyr905 (DVYEEDSyVKRSQGR), Tyr1062 (TWIENKLyGMSDPNW).
  Evidence (PMID 16778204; Homo sapiens): Ptprj expression induces dephosphorylation of the ret(c634r) and, probably via an indirect mechanism, ret/ptc1 oncoproteins on two key ret autophosphorylation sites (tyr1062 and tyr905). in line with this finding, adoptive ptprj expression reduced the oncogenic activity of ret

PRKACA (cAMP-dependent protein kinase catalytic subunit alpha) down-regulates RET by phosphorylation at Ser696 (SSGARRPsLDSMENQ).
  Evidence (PMID 20682772; Homo sapiens, neuron): Furthermore, we find that activation of protein kinase a (pka) by forskolin reduces the recruitment of shp2 to ret and negatively affects ligand-mediated neurite outgrowth. In agreement with this, mutation of ser(696), a known pka phosphorylation site in ret, enhances shp2 binding to the receptor and eliminates the effect of forskolin on ligand-induced outgrowth.

CBLC (E3 ubiquitin-protein ligase CBL-C) destabilizes RET by ubiquitination.
  Evidence (PMID 24466333; Homo sapiens): Here we show that Cbl-c binds wild-type and MEN2A isoforms of the receptor tyrosine kinase, RET, and that Cbl-c enhances ubiquitination and degradation of activated RET. We show that Cbl-c negatively regulates RET by ubiquitinating and downregulating the activated RTK while Enigma positively regulates activated RET by preventing Cbl-c binding to RET and thus preventing RET ubiquitination and degradation while promoting RET mitogenic signaling.

RET (Proto-oncogene tyrosine-protein kinase receptor Ret) acts, with unknown effect, on RET by phosphorylation at Tyr826 (SRKVGPGyLGSGGSR), Tyr1029 (TPSDSLIyDDGLSEE), Tyr687 (AQAFPVSySSSGARR).
  Evidence (PMID 8621380; Chlorocebus aethiops, COS cell): Based on the phosphopeptide maps, we can identify six tyrosine phosphorylation sites in RET: Tyr-687, Tyr-826, Tyr-1062, Tyr-1096, Tyr-1015, and Tyr-1029. By comparing the peptide map of each mutant to the wild-type receptor, we can tentatively assign each tryptic peptide containing phosphorylation sites to individual P-labeled spots on the two-dimensional map